Organism: Shigella sonnei (strain Ss046)

Sub-pathway: L-leucine from 3-methyl-2-oxobutanoate
Step 1 of 4: 2-isopropylmalate synthase, gene leuA (SSON_0081), UniProt Q3Z5T6, EC 2.3.3.13
  3-methyl-2-oxobutanoate + acetyl-CoA + H2O = (2S)-2-isopropylmalate + CoA + H(+) [RHEA:21524]
  Cofactors: Mn(2+)
  Location: Cytoplasm
  Function: Catalyzes the condensation of the acetyl group of acetyl-CoA with 3-methyl-2-oxobutanoate (2-ketoisovalerate) to form 3-carboxy-3-hydroxy-4-methylpentanoate (2-isopropylmalate).
  Evidence for the pathway: by sequence model
Step 2 of 4: 3-isopropylmalate dehydratase large subunit, gene leuC (SSON_0079), UniProt Q3Z5T8, EC 4.2.1.33
  (2R,3S)-3-isopropylmalate = (2S)-2-isopropylmalate [RHEA:32287]
  Cofactors: [4Fe-4S] cluster
  Function: Catalyzes the isomerization between 2-isopropylmalate and 3-isopropylmalate, via the formation of 2-isopropylmaleate.
  Evidence for the pathway: by sequence model
Step 2 of 4: 3-isopropylmalate dehydratase small subunit, gene leuD (SSON_0078), UniProt Q3Z5T9, EC 4.2.1.33
  (2R,3S)-3-isopropylmalate = (2S)-2-isopropylmalate [RHEA:32287]
  Function: Catalyzes the isomerization between 2-isopropylmalate and 3-isopropylmalate, via the formation of 2-isopropylmaleate.
  Evidence for the pathway: by sequence model
Step 3 of 4: 3-isopropylmalate dehydrogenase, gene leuB (SSON_0080), UniProt Q3Z5T7, EC 1.1.1.85
  (2R,3S)-3-isopropylmalate + NAD(+) = 4-methyl-2-oxopentanoate + CO2 + NADH [RHEA:32271]
  Cofactors: Mg(2+), Mn(2+)
  Location: Cytoplasm
  Function: Catalyzes the oxidation of 3-carboxy-2-hydroxy-4-methylpentanoate (3-isopropylmalate) to 3-carboxy-4-methyl-2-oxopentanoate. The product decarboxylates to 4-methyl-2 oxopentanoate.
  Evidence for the pathway: by sequence model

Pathway: L-leucine biosynthesis (amino-acid biosynthesis) in Shigella sonnei (strain Ss046).
